2-Hydroxy-8-methylchromene-2-carboxylate <=> 2-Hydroxy-3-methylbenzalpyruvate
KEGG reaction R06912

## Equation
2-Hydroxy-8-methylchromene-2-carboxylate <=> 2-Hydroxy-3-methylbenzalpyruvate

## Compounds
2-Hydroxy-8-methylchromene-2-carboxylate (C14085, C11H10O4)
2-Hydroxy-3-methylbenzalpyruvate (C14086, C11H10O4)

## Substrate-product pairs
2-Hydroxy-8-methylchromene-2-carboxylate / 2-Hydroxy-3-methylbenzalpyruvate (RC03084)

## Pathways
Naphthalene degradation (map00626)
Microbial metabolism in diverse environments (map01120)
Degradation of aromatic compounds (map01220)

## Enzymes
(EC 5.3.99.-)

## Comment
2-hydroxy-8-methylchromene-2-carboxylate isomerase
